Organism: Campylobacter jejuni (strain RM1221)

Sub-pathway: CoA from (R)-pantothenate
Step 1 of 5: Type III pantothenate kinase, gene coaX (CJE0443), UniProt Q5HW73, EC 2.7.1.33
  (R)-pantothenate + ATP = (R)-4'-phosphopantothenate + ADP + H(+) [RHEA:16373]
  Cofactors: NH4(+), K(+)
  Location: Cytoplasm
  Evidence for the pathway: by sequence model
Step 4 of 5: Phosphopantetheine adenylyltransferase, gene coaD (CJE0858), UniProt Q5HV25, EC 2.7.7.3
  (R)-4'-phosphopantetheine + ATP + H(+) = 3'-dephospho-CoA + diphosphate [RHEA:19801]
  Cofactors: Mg(2+)
  Location: Cytoplasm
  Evidence for the pathway: by sequence model
Step 5 of 5: Dephospho-CoA kinase, gene coaE (CJE1701), UniProt Q5HSQ6, EC 2.7.1.24
  3'-dephospho-CoA + ATP = ADP + CoA + H(+) [RHEA:18245]
  Location: Cytoplasm
  Function: Catalyzes the phosphorylation of the 3'-hydroxyl group of dephosphocoenzyme A to form coenzyme A.
  Evidence for the pathway: by sequence model

Pathway: coenzyme A biosynthesis (cofactor biosynthesis) in Campylobacter jejuni (strain RM1221).
